Compound: Hexose-1,5-lactone
KEGG compound C02692

[Properties]
Formula: C6H10O6
Exact mass: 178.0477
Mol weight: 178.14

[Comment]
Generic compound in reaction hierarchy

[Cross-references]
PubChem: 5660
ChEBI: 5711
PDB-CCD: 149[PDBj] LGC[PDBj]
NIKKAJI: J2.739.421C
